Functional long noncoding RNAs (lncRNAs) in inflammatory pathways
Review: Long Noncoding RNAs in the Regulation of Inflammatory Pathways in Rheumatoid Arthritis and Osteoarthritis. Mark J. Pearson, et al. Arthritis Rheumatol. 2016 Nov;68(11):2575-2583. PMC5347907, F3

Functional long noncoding RNAs (lncRNAs) in inflammatory pathways. A, Canonical NF‐κB signaling. The lncRNA NKILA (NF‐κB–interacting lncRNA) blocks the Iκβα phosphorylation site, preventing its activation. The lncRNAs Lethe and long intergenic noncoding RNA p21 (lincRNA‐p21) both bind to RelA and prevent NF‐κB binding to NF‐κB response elements. B, Arachidonic acid pathway. The lncRNA p50‐associated cyclooxygenase 2 (COX‐2)–extragenic RNA (PACER) binds to and removes the repressive action of the p50 homodimer at the COX‐2 promoter, leading to activation of COX‐2 gene expression. C, P38 MAPK signaling. The lncRNA MALAT1 (metastasis‐associated lung adenocarcinoma transcript 1) inhibits p38 phosphorylation. Adenine‐rich elements (AREs) in mRNA transcripts are stabilized via downstream MAPK‐activated protein kinase 2 (MK‐2) activation. D, Toll‐like receptor (TLR) signaling. The lncRNAs THRIL (tumor necrosis factor [TNF] and heterogeneous nuclear RNP L [hnRNPL]–related immunoregulatory lincRNA) and lincRNA–COX‐2 form complexes with hnRNPLs, which then bind to and activate the promoters of proinflammatory cytokines TNF and CCL5, respectively. The lncRNA NEAT1 (nuclear‐enriched abundant transcript 1) binds to SFPQ (splicing factor proline/glutamine‐rich) and relocates it to paraspeckle bodies, relieving its repression of the interleukin‐8 (IL‐8) promoter. The lncRNA IL‐1β–RBT46 (IL‐1β regions of bidirectional transcription 46) is induced by TLR‐4 signaling and promotes induction of IL‐8 and IL‐1β via an as‐yet unknown mechanism. NEMO = NF‐κB essential modulator; PGG2 = prostaglandin G2; TXA2 = thromboxane A2; MMP‐13 = matrix metalloproteinase 13.

Possible Homo sapiens genes, matched automatically to the figure's text: NKILA, MT-CO2, PGF, TLR2, TLR3, TLR4, THRIL, HNRNPAB, HNRNPL, SFPQ
Possible Mus musculus genes, matched automatically to the figure's text: mt-Co2, Pgf, Tlr2, Tlr3, Tlr4, Hnrnpl, Sfpq, 106821731
